SERPINB3: pathway-derived functional interactions
Reactome functional interaction network. Organism: Homo sapiens.

- SERPINB3 is acted on by [expression control] STAT3.